L-tryptophan degradation to 2-amino-3-carboxymuconate semialdehyde

Organisms with evidence: not recorded in this copy
Source: PlantCyc 17.0

Identifier: PWY-5651
Pathway class: L-tryptophan Degradation
Part of: NAD de novo biosynthesis II (from tryptophan)
Linked pathways: 2-amino-3-carboxymuconate-6-semialdehyde -> NAD biosynthesis from 2-amino-3-carboxymuconate semialdehyde; 2-amino-3-carboxymuconate-6-semialdehyde -> NAD biosynthesis from 2-amino-3-carboxymuconate semialdehyde

Steps:
1. L-tryptophan + dioxygen => N-formyl-L-kynurenine (EC 1.13.11.11, 1.13.11.52; RXN-8665)
   no enzyme is linked to this step in the database
2. N-formyl-L-kynurenine + H2O => L-kynurenine + formate + H+ (EC 3.5.1.9; ARYLFORMAMIDASE-RXN)
   no enzyme is linked to this step in the database
3. L-kynurenine + dioxygen + NADPH + H+ => 3-hydroxy-L-kynurenine + H2O + NADP+ (EC 1.14.13.9; KYNURENINE-3-MONOOXYGENASE-RXN)
   no enzyme is linked to this step in the database
4. 3-hydroxy-L-kynurenine + H2O => H+ + 3-hydroxyanthranilate + L-alanine (EC 3.7.1.3; 3-HYDROXY-KYNURENINASE-RXN)
   no enzyme is linked to this step in the database
5. 3-hydroxyanthranilate + dioxygen => H+ + 2-amino-3-carboxymuconate-6-semialdehyde (EC 1.13.11.6; 1.13.11.6-RXN)
   no enzyme is linked to this step in the database
